Relations of Homo sapiens LINC00376 in Comparative Toxicogenomics Database, through Pathway Commons

LINC00376 is affected by permethrin [PMID 37047231].